MNXR167432: reaction in the MetaNetX namespace

Reaction: 1-O-decyl-(9Z)-octadecenoate + CoA = (9Z)-octadecenoyl-CoA + decan-1-ol
Mass and charge balanced.

The same reaction in each source database:
- Rhea 38223: decan-1-ol + (9Z)-octadecenoyl-CoA = decyl (9Z)-octadecenoate + CoA
